Hydrogen sulfide biosynthesis in Halothermothrix orenii (strain H 168 / OCM 544 / DSM 9562)

Class: Sulfur metabolism

Sub-pathway: sulfite from sulfate
Step 1 of 3: Sulfate adenylyltransferase, gene sat (Hore_22660), UniProt B8D0S5, EC 2.7.7.4
  sulfate + ATP + H(+) = adenosine 5'-phosphosulfate + diphosphate [RHEA:18133]
  Evidence for the pathway: by sequence model
Step 2 of 3: Adenylyl-sulfate kinase, gene cysC (Hore_22650), UniProt B8D0S4, EC 2.7.1.25
  adenosine 5'-phosphosulfate + ATP = 3'-phosphoadenylyl sulfate + ADP + H(+) [RHEA:24152]
  Function: Catalyzes the synthesis of activated sulfate.
  Evidence for the pathway: by sequence model
